Automatic matches of the figure's words to Homo sapiens gene names (unchecked): EIF2AK3, DDIT3, ATF6, VEGFD, HMOX1, VEGFA, VEGFC, VEGFB, PGF

Caption: Scheme of the mechanism activated by high doses of ethanol. High doses of ethanol induce ROS generation and ER stress responsible for the induction of a prosurvival autophagic process and the aggressive tumor phenotype. Such events are sustained by the nuclear translocation of Nrf2 and HO-1, which activate antioxidant response systems and promote the upregulation of MMP2 and VEGF.
Paper: Ethanol-Mediated Stress Promotes Autophagic Survival and Aggressiveness of Colon Cancer Cells via Activation of Nrf2/HO-1 Pathway. Cesare Cernigliaro, et al. Cancers (Basel). 2019 Apr;11(4):505. PMC6521343, F9
Pathway figure: Scheme of the mechanism activated by high doses of ethanol
